# sc5d, sterol-C5-desaturase (Danio rerio)

Lipid-related gene in the LIPID MAPS Proteome Database (LMP011862). Gene ID 447891. UniProt Q66ID6.

Synonyms: sc5dl; zgc:101732
GO function: iron ion binding (IEA); oxidoreductase activity (IEA)
GO process: fatty acid biosynthetic process (IEA); response to yeast (IDA)
GO component: integral component of membrane (IEA)
Domains: Fatty_acid_hydroxylase